MNXR147122: Dolichyl-diphosphate phosphohydrolase

Reaction: dolichyl phosphate (MNXM1107957) + phosphate (MNXM9) = C80 dolichol diphosphate (MNXM726933) + H2O (WATER)
Not balanced or not checked.
Compounds:
- dolichyl phosphate (MNXM1107957; chebi:16214), C25H45O4P, charge 0, SMILES CC(C)=CCC/C(C)=C/CC/C(C)=C/CC/C(C)=C\CCC(C)CCOP(=O)(O)O
- phosphate (MNXM9; chebi:43474), HO4P, charge -2, SMILES [H]OP(=O)([O-])[O-]
- C80 dolichol diphosphate (MNXM726933; metacycM:CPD-17851), C80H131O7P2, charge -3, SMILES CC(C)=CCC/C(C)=C/CC/C(C)=C/CC/C(C)=C\CC/C(C)=C\CC/C(C)=C\CC/C(C)=C\CC/C(C)=C\CC/C(C)=C\CC/C(C)=C\CC/C(C)=C\CC/C(C)=C\CC/C(C)=C\CC/C(C)=C\CC/C(C)=C\CCC(C)CCOP(=O)([O-])OP(=O)([O-])[O-]
- H2O (WATER; mnx:WATER), H2O, charge 0, SMILES [H]O[H]
EC numbers: 3.6.1.43 (dolichyldiphosphatase)

The same reaction in each source database:
- ModelSEED rxn05913 (Dolichyl-diphosphate phosphohydrolase; R01004): H2O + Dolichyl diphosphate = Phosphate + 2 H+ + Dolichyl phosphate
